Organism: Mus musculus

Ligands in cell-cell communication lists:
- Sema4b (Semaphorin-4B): listed by Baccin 2020, Cain 2020, ConnectomeDB2025, LIANA mouse consensus, OmniPath ligrecextra, Skelly 2018; inferred from the human pair; membrane ligand; curators' verdict: irrelevant; PMID 17213806

Receptor: Dcbld2
Protein name: Discoidin, CUB and LCCL domain-containing protein 2